# VAPA
Organism: Homo sapiens

Complexes listed under this subunit:
STARD3 x2, VAPA x4 [PDB; PDB:6tqr]
SPG33-VAPA complex: ZFYVE27, VAPA [CORUM; PMID 24668814]